Compound: 2-Methylcitrate
KEGG compound C02225
Also called: (2S,3S)-2-Methylcitrate; 2-Hydroxybutane-1,2,3-tricarboxylate; (2S,3S)-2-Hydroxybutane-1,2,3-tricarboxylate; (2S,3S)-2-Methylcitric acid

[Properties]
Formula: C7H10O7
Exact mass: 206.0427
Mol weight: 206.15

[Reactions]
2-Methylcitrate + CoA <=> Propanoyl-CoA + Oxaloacetate + H2O (R00931, EC 2.3.3.5)
2-Methylcitrate <=> (Z)-But-2-ene-1,2,3-tricarboxylate + H2O (R04424, EC 4.2.1.79)
2-Methylcitrate <=> 2-Methyl-trans-aconitate + H2O (R11263, EC 4.2.1.117)

[Pathways]
Propanoate metabolism (map00640)
Metabolic pathways (map01100)
Microbial metabolism in diverse environments (map01120)
Carbon metabolism (map01200)

[Modules]
Methylcitrate cycle (M00982)

[Classification]
Lipids > FA  Fatty acyls > FA01 Fatty Acids and Conjugates > FA0105 Hydroxy fatty acids

[Cross-references]
PubChem: 5290
ChEBI: 10860 15598 30836
J-GLOBAL: J363.014E
